Text mining of the figure suggests these Drosophila melanogaster genes: tau, htt, red

Caption: The disease proteins mHtt, Tau and Aβ undergo misfolding and aggregation, which is a multi-step process involving misfolded monomers, oligomers and large aggregate structures. Endogenous chaperone proteins of the Hsp family can inhibit aggregation and are likely able to interfere at different steps. Hsp’s can be transcriptionally upregulated through Heat shock factor 1 (Hsf-1), which in turn is activated by compounds such as Celastrol or Geldanamycin that are known to reduce protein aggregation and toxicity in cell culture and Drosophila models of AD and HD. Chemical compounds that directly interfere with the aggregation cascade are often identified as inhibitors of aggregate formation, and with the exception of EGCG it is unknown for most compounds at which step they interfere. Therapeutic targets are highlighted in red; Drugs are highlighted in green.
Paper: Convergent pathogenic pathways in Alzheimer’s and Huntington disease: Shared targets for drug development. Dagmar E. Ehrnhoefer, et al. Nat Rev Drug Discov. ;10(11):853-867. PMC3206090, Figure 4
Pathway figure: Convergent pathogenic pathways in Alzheimer’s and Huntington disease: Shared targets for drug development
